Pathway figure: Working model of the innate immune sensing of tumors leading to spontaneous T cell responses in vivo
Paper: Molecular Pathways: Targeting the Stimulator of Interferon Genes (STING) in the Immunotherapy of Cancer. Leticia Corrales, et al. Clin Cancer Res. ;21(21):4774-4779. PMC4750108, Figure 1
Candidate Homo sapiens genes, from OCR of the figure and alias matching: CGAS, TBK1, IRF3

Caption: Working model of the innate immune sensing of tumors leading to spontaneous T cell responses in vivo. In the tumor microenvironment, tumor-derived DNA (likely released by dead cells, or via acquisition of DNA-containing vesicles) can gain access to the cytosol of intratumoral dendritic cells (DCs). Recognition of cytosolic DNA by cyclic GMP-AMP (cGAMP) synthase (cGAS), and generation of cGAMP, leads to the activation of STING (stimulator of interferon genes). This results in the phosphorylation of tank-binding kinase 1 (TBK1) and subsequent activation, which in turn phosphorylates the transcription factor interferon regulatory factor 3 (IRF3). This activates the transcription of type I interferon (IFN) genes. The STING pathway can be also deliberately stimulated by the use of direct STING agonists, when the compounds are therapeutically administered into the tumor microenvironment. In vivo studies using gene-targeted mice demonstrated a crucial role of STING pathway activation, type I IFN production, and its signaling on the BATF3 (basic leucine zipper transcription factor ATF-like 3) lineage of DCs for spontaneous antitumor T cell responses in vivo and recruitment of effector T cells into the tumor microenvironment. dsDNA, double-stranded DNA.
